MNXR134681: reaction in the MetaNetX namespace

Reaction: superoxide (MNXM1107906) + (+)-medicarpin (MNXM7908) = ferreirin (MNXM8605)
Not balanced or not checked.

The same reaction in each source database:
- ModelSEED rxn04421: Ferreirin = O2- + (+)-Medicarpin
